CAPZA1: innate immunity interactions
Curated in InnateDB. Organism: Homo sapiens.

CAPZA1 interacts with ELAVL1 (physical association; CAPZA1 rna). anti bait coimmunoprecipitation, epithelial cell, cervical cancer cell line, PMID 19322201
CAPZA1 interacts with TLR9 (physical association). unspecified method, PMID 17353931
IL7R interacts with CAPZA1 (physical association). anti bait coimmunoprecipitation, CD4-positive helper T cell, PMID 20167604